Causal activity model. Organism: Danio rerio.

1. activity of mab21l2 [mutant phenotype: PMID 32930361]
   is causally upstream of or within optic cup morphogenesis involved in camera-type eye development [mutant phenotype: PMID 32930361]
Other statements:
- mab21l2
- molecular_function
- optic cup morphogenesis involved in camera-type eye development

Gene products: mab21l2

Model: enabled by mab21l2 Drer